SynGO synapse annotation of Rps11
GO-CAM causal activity model. Organism: Mus musculus.
Rationale: 14/5/2018 Pim rule: NAS_CPLX_2 rationale: Polyribosomes are present in dendritic spines (PMID:12165474, electron microscopy). The ribosome is the central holoenzyme in the process of "translation (GO:0006412)". RS11 is a generally accepted constituent of the ribosome that together with other ribosomal subunits contributes to the intrinsic activity of the ribosomal complex.. No functions of RS11 are known independent from the ribosomal complex. Inference to term "translation (GO:0006412)" occurs_in "postsynapse (GO:0098794:)" is trivial. C_ref CC: PMID:12165474 (dendritic spine head) P_inf CC: SynGO ID #3205 P_inf CC additional: - Bayes et al.(2012), PMID:23071613, TableS1, prep:psd - Distler et al.(2014), PMID:25211037, Table S1, prep:synapse Complex membership: RS11 protein is a fixed member of the 40S ribosomal subunit complex. - Shown in crystal structure (PMID:28138070, see Fig.1, name: us17) - GO annotations to "structural constituent of ribosome (GO:0003735)" (ISO and IEA). Experimental description: "In-depth protein profiling of the postsynaptic density from mouse hippocampus using data-independent acquisition proteomics."

Annotated activities:
1. activity of Rps11 [author statement without traceable support: PMID 25211037]
   part of: translation at postsynapse [PMID 25211037]

Gene products: Rps11